glucose-6-phosphate isomerase
Rhea reaction RHEA:85579

Enzyme classification: EC 5.3.1.9, glucose-6-phosphate isomerase
Equation: alpha-D-fructose 6-phosphate = beta-D-fructose 6-phosphate
Participants:
- alpha-D-fructose 6-phosphate [α-D-fructofuranose 6-phosphate(2−)]: CHEBI:234464; formula C6H11O9P, charge -2; SMILES O=P([O-])([O-])OC[C@H]1O[C@@](O)(CO)[C@@H](O)[C@@H]1O
- beta-D-fructose 6-phosphate [β-D-fructofuranose 6-phosphate(2−)]: CHEBI:57634; formula C6H11O9P, charge -2; SMILES O=P([O-])([O-])OC[C@H]1O[C@](O)(CO)[C@@H](O)[C@@H]1O
Reaction SMILES (left to right): O=P([O-])([O-])OC[C@H]1O[C@@](O)(CO)[C@@H](O)[C@@H]1O>>O=P([O-])([O-])OC[C@H]1O[C@](O)(CO)[C@@H](O)[C@@H]1O
Status: approved, chemically balanced.
Comment: This reaction can occur spontaneously.

Enzymes curated in Swiss-Prot (19 proteins, 19 organisms):
- Saccharomyces cerevisiae (strain ATCC 204508 / S288c) (Baker's yeast): PGI1, Glucose-6-phosphate isomerase (P12709; physiological direction left-to-right and right-to-left; experimental; PMID:1730590)
- Agaricus bisporus (White button mushroom): gpi1, Glucose-6-phosphate isomerase (Q711G1; physiological direction left-to-right and right-to-left; by similarity)
- Aspergillus oryzae (strain ATCC 42149 / RIB 40) (Yellow koji mold): pgiA, Glucose-6-phosphate isomerase (Q9HGZ2; physiological direction left-to-right and right-to-left; by similarity)
- Bos taurus (Bovine): GPI, Glucose-6-phosphate isomerase (Q3ZBD7; physiological direction left-to-right and right-to-left; by similarity)
- Candida albicans (strain SC5314 / ATCC MYA-2876) (Yeast): PGI1, Glucose-6-phosphate isomerase (P83780; physiological direction left-to-right and right-to-left; by similarity)
- Candida glabrata (strain ATCC 2001 / BCRC 20586 / JCM 3761 / NBRC 0622 / NRRL Y-65 / CBS 138) (Yeast) (Nakaseomyces glabratus): PGI1, Glucose-6-phosphate isomerase (Q6FRW1; physiological direction left-to-right and right-to-left; by similarity)
- Cricetulus griseus (Chinese hamster) (Cricetulus barabensis griseus): GPI, Glucose-6-phosphate isomerase (P50309; physiological direction left-to-right and right-to-left; by similarity)
- Encephalitozoon cuniculi (strain GB-M1) (Microsporidian parasite): ECU05_0650, Glucose-6-phosphate isomerase (Q8SRY1; physiological direction left-to-right and right-to-left; by similarity)
- Eremothecium gossypii (strain ATCC 10895 / CBS 109.51 / FGSC 9923 / NRRL Y-1056) (Yeast) (Ashbya gossypii): PGI1, Glucose-6-phosphate isomerase (Q758L0; physiological direction left-to-right and right-to-left; by similarity)
- Homo sapiens (Human): GPI, Glucose-6-phosphate isomerase (P06744; physiological direction left-to-right and right-to-left; by similarity)
- Kluyveromyces lactis (strain ATCC 8585 / CBS 2359 / DSM 70799 / NBRC 1267 / NRRL Y-1140 / WM37) (Yeast) (Candida sphaerica): RAG2, Glucose-6-phosphate isomerase (P12341; physiological direction left-to-right and right-to-left; by similarity)
- Macaca fascicularis (Crab-eating macaque) (Cynomolgus monkey): GPI, Glucose-6-phosphate isomerase (Q4R591; physiological direction left-to-right and right-to-left; by similarity)
- Mus musculus (Mouse): Gpi, Glucose-6-phosphate isomerase (P06745; physiological direction left-to-right and right-to-left; by similarity)
- Neurospora crassa (strain ATCC 24698 / 74-OR23-1A / CBS 708.71 / DSM 1257 / FGSC 987): pgi-1, Glucose-6-phosphate isomerase (Q7S986; physiological direction left-to-right and right-to-left; by similarity)
- Oryctolagus cuniculus (Rabbit): GPI, Glucose-6-phosphate isomerase (Q9N1E2; physiological direction left-to-right and right-to-left; by similarity)
- Pongo abelii (Sumatran orangutan) (Pongo pygmaeus abelii): GPI, Glucose-6-phosphate isomerase (Q5R4E3; physiological direction left-to-right and right-to-left; by similarity)
- Rattus norvegicus (Rat): Gpi, Glucose-6-phosphate isomerase (Q6P6V0; physiological direction left-to-right and right-to-left; by similarity)
- Schizosaccharomyces pombe (strain 972 / ATCC 24843) (Fission yeast): pgi1, Glucose-6-phosphate isomerase (P78917; physiological direction left-to-right and right-to-left; by similarity)
- Sus scrofa (Pig): GPI, Glucose-6-phosphate isomerase (P08059; physiological direction left-to-right and right-to-left; by similarity)

Literature: PMID:1730590
